Proposed biosynthetic pathway for tea polyphenols in Chionanthus retusus
Transcriptomic Analysis of the Regulatory Mechanism of Tea Polyphenol Biosynthesis in Chionanthus retusus and Functional Characterization of CrHSP70-14 in Terms of Its Effect on Tea Polyphenols. Liyang Guo, et al. Metabolites. 2026 Jan;16(1). PMC12843654, F4

Proposed biosynthetic pathway for tea polyphenols in Chionanthus retusus. Expression trends of key structural genes are indicated adjacent to their corresponding enzyme symbols. Abbreviations: PAL, phenylalanine ammonia-lyase; C4H, cinnamate-4-hydroxylase; 4CL, 4-coumarate-CoA ligase; CHS, chalcone synthase; CHI, chalcone isomerase; F3H, flavanone 3-hydroxylase; F3′H, flavonoid 3′-hydroxylase; F3′5′H, flavonoid 3′,5′-hydroxylase; DFR, dihydroflavonol 4-reductase; ANS, anthocyanidin synthase; LAR, leucoanthocyanidin reductase; ANR, anthocyanidin reductase; ECGT, epicatechin:O-galloyltransferase; C, catechin; CG, catechin gallate; EC, epicatechin; ECG, epicatechin gallate; EGC, epigallocatechin; EGCG, epigallocatechin gallate; GC, gallocatechin; GCG, gallocatechin gallate
